Curated chemical-gene interactions, Comparative Toxicogenomics Database (part 11 of 11)
Organism: Mus musculus

- the compound results in increased positive regulation of fatty acid biosynthetic process, in Blood, Plasma, Liver (PMID 33167028)
- [bisphenol A co-treated with Diethylhexyl Phthalate co-treated with diethyl phthalate co-treated with diisononyl phthalate co-treated with di-n-octyl phthalate co-treated with the compound co-treated with butylbenzyl phthalate co-treated with diisodecyl phthalate] results in increased positive regulation of follicle-stimulating hormone secretion, in Blood, Serum (PMID 37364641)
- the compound promotes the reaction [[Streptozocin co-treated with Dietary Fats] results in decreased positive regulation of glucose import], in Blood (PMID 29526571)
- the compound results in decreased positive regulation of glucose import, in Blood (PMID 29526571)
- L 783281 inhibits the reaction [the compound promotes the reaction [[Streptozocin co-treated with Dietary Fats] results in decreased positive regulation of glucose import]], in Blood (PMID 29526571)
- the compound results in increased positive regulation of high-density lipoprotein particle clearance, in Blood, Plasma, Liver (PMID 33167028)
- [the compound co-treated with Ovalbumin] results in increased positive regulation of inflammatory response, in Lung (PMID 38157815)
- olcegepant inhibits the reaction [[the compound co-treated with Ovalbumin] results in increased positive regulation of inflammatory response], in Lung (PMID 38157815)
- [the compound co-treated with Nanotubes, Carbon] results in increased positive regulation of leukocyte proliferation, in Blood (PMID 38285958)
- [the compound co-treated with Nanotubes, Carbon] results in increased positive regulation of lipid catabolic process, in Liver (PMID 38285958)
- the compound promotes the reaction [OVAL results in increased positive regulation of lipid catabolic process], in Lung (PMID 32446102)
- Melatonin inhibits the reaction [the compound promotes the reaction [OVAL results in increased positive regulation of lipid catabolic process]], in Lung (PMID 32446102)
- [Nanotubes, Carbon co-treated with the compound] results in increased positive regulation of lipid catabolic process, in Ovary (PMID 37505531)
- [diethyl phthalate co-treated with the compound co-treated with butylbenzyl phthalate co-treated with diisodecyl phthalate co-treated with bis(2-propylheptyl)phthalate co-treated with bisphenol A co-treated with 3,5,6-trichloro-2-pyridinol co-treated with 3-phenoxybenzoic acid co-treated with Dichlorodiphenyl Dichloroethylene] results in increased positive regulation of locomotion involved in locomotory behavior (PMID 32518293)
- the compound promotes the reaction [[Streptozocin co-treated with Dietary Fats] results in increased positive regulation of lymphocyte chemotaxis], in Pancreas (PMID 29526571)
- the compound results in increased positive regulation of lymphocyte chemotaxis, in Pancreas (PMID 29526571)
- L 783281 inhibits the reaction [the compound promotes the reaction [[Streptozocin co-treated with Dietary Fats] results in increased positive regulation of lymphocyte chemotaxis]], in Pancreas (PMID 29526571)
- the compound promotes the reaction [OVAL results in increased positive regulation of lymphocyte migration], in Lung (PMID 32446102)
- Melatonin inhibits the reaction [the compound promotes the reaction [OVAL results in increased positive regulation of lymphocyte migration]], in Lung (PMID 32446102)
- [the compound co-treated with Nanotubes, Carbon] results in increased positive regulation of lymphocyte proliferation, in Blood (PMID 38285958)
- CALCA protein promotes the reaction [[the compound co-treated with Ovalbumin] results in increased positive regulation of lymphoid progenitor cell differentiation], in Lung (PMID 38157815)
- [the compound co-treated with Ovalbumin] results in increased positive regulation of lymphoid progenitor cell differentiation, in Lung (PMID 38157815)
- olcegepant inhibits the reaction [[the compound co-treated with Ovalbumin] results in increased positive regulation of lymphoid progenitor cell differentiation], in Lung (PMID 38157815)
- [diethyl phthalate co-treated with the compound co-treated with diisobutyl phthalate co-treated with Diethylhexyl Phthalate co-treated with butylbenzyl phthalate co-treated with diisononyl phthalate] results in increased positive regulation of mast cell differentiation, in Adipose Tissue, Brown, Mast Cells (PMID 37021957)
- [the compound co-treated with Nanotubes, Carbon] results in increased positive regulation of necrotic cell death, in Liver (PMID 38285958)
- the compound results in increased positive regulation of neuron apoptotic process, in CA1 Region, Hippocampal, Neurons (PMID 33336902)
- Nimodipine inhibits the reaction [the compound results in increased positive regulation of neuron apoptotic process], in CA1 Region, Hippocampal, Neurons (PMID 33336902)
- the compound promotes the reaction [OVAL results in increased positive regulation of neutrophil extravasation], in Lung (PMID 32446102)
- Melatonin inhibits the reaction [the compound promotes the reaction [OVAL results in increased positive regulation of neutrophil extravasation]], in Lung (PMID 32446102)
- [diethyl phthalate co-treated with the compound co-treated with butylbenzyl phthalate co-treated with diisodecyl phthalate co-treated with bis(2-propylheptyl)phthalate co-treated with bisphenol A co-treated with 3,5,6-trichloro-2-pyridinol co-treated with 3-phenoxybenzoic acid co-treated with Dichlorodiphenyl Dichloroethylene] results in increased positive regulation of organ growth, in Adrenal Glands (PMID 32518293)
- [diethyl phthalate co-treated with Diethylhexyl Phthalate co-treated with the compound co-treated with diisononyl phthalate co-treated with diisobutyl phthalate co-treated with butylbenzyl phthalate] inhibits the reaction [[CGA protein results in increased positive regulation of prostaglandin secretion] which results in increased secretion of Dinoprost], in Ovarian Follicle (PMID 33316053)
- [diethyl phthalate co-treated with Diethylhexyl Phthalate co-treated with the compound co-treated with diisononyl phthalate co-treated with diisobutyl phthalate co-treated with butylbenzyl phthalate] inhibits the reaction [[CGA protein results in increased positive regulation of prostaglandin secretion] which results in increased secretion of Dinoprostone], in Ovarian Follicle (PMID 33316053)
- [the compound co-treated with Nanotubes, Carbon] results in increased positive regulation of reactive oxygen species biosynthetic process, in Liver (PMID 38285958)
- the compound results in increased positive regulation of reactive oxygen species biosynthetic process, in Lung, Alveolar Epithelial Cells, Cell Line (PMID 33254669)
- the compound results in increased positive regulation of reactive oxygen species biosynthetic process, in Pancreas, Insulin-Secreting Cells, Cell Line, Tumor (PMID 33091774)
- Diethylhexyl Phthalate promotes the reaction [the compound results in increased positive regulation of reactive oxygen species biosynthetic process], in Pancreas, Insulin-Secreting Cells, Cell Line, Tumor (PMID 33091774)
- Resveratrol inhibits the reaction [the compound results in increased positive regulation of reactive oxygen species biosynthetic process], in Lung, Alveolar Epithelial Cells, Cell Line (PMID 33254669)
- [bisphenol A co-treated with Diethylhexyl Phthalate co-treated with the compound co-treated with butylbenzyl phthalate co-treated with diethyl phthalate co-treated with di-n-octyl phthalate co-treated with diisodecyl phthalate co-treated with diisononyl phthalate] results in increased positive regulation of response to oxidative stress, in Liver (PMID 35739755)
- the compound results in increased positive regulation of (R)-mevalonic acid biosynthetic process, in Blood, Plasma, Liver (PMID 33167028)
- [bisphenol A co-treated with Diethylhexyl Phthalate co-treated with diethyl phthalate co-treated with diisononyl phthalate co-treated with di-n-octyl phthalate co-treated with the compound co-treated with butylbenzyl phthalate co-treated with diisodecyl phthalate] results in increased positive regulation of testosterone secretion, in Blood, Serum (PMID 37364641)
- the compound results in increased positive regulation of triglyceride biosynthetic process, in Blood, Plasma, Liver (PMID 33167028)
- [the compound co-treated with Ovalbumin] results in increased positive regulation of type I hypersensitivity, in Lung (PMID 38157815)
- olcegepant inhibits the reaction [[the compound co-treated with Ovalbumin] results in increased positive regulation of type I hypersensitivity], in Lung (PMID 38157815)
- [Diethylhexyl Phthalate co-treated with diethyl phthalate co-treated with the compound co-treated with butylbenzyl phthalate co-treated with diisononyl phthalate co-treated with diisobutyl phthalate] affects progesterone metabolic process, in Serum (PMID 34597818)
- [[Diethylhexyl Phthalate co-treated with diethyl phthalate co-treated with the compound co-treated with butylbenzyl phthalate co-treated with diisononyl phthalate co-treated with diisobutyl phthalate] affects progesterone metabolic process] which results in decreased abundance of Progesterone, in Serum (PMID 34597818)
- [diethyl phthalate co-treated with Diethylhexyl Phthalate co-treated with the compound co-treated with diisononyl phthalate co-treated with diisobutyl phthalate co-treated with butylbenzyl phthalate] affects the reaction [[CGA protein affects progesterone secretion] which affects the secretion of Progesterone], in Ovarian Follicle (PMID 33316053)
- [Diethylhexyl Phthalate co-treated with the compound co-treated with diethyl phthalate co-treated with diisobutyl phthalate co-treated with butylbenzyl phthalate co-treated with diisononyl phthalate] results in decreased prostate gland development, in Prostate (PMID 30802670)
- 3-methyladenine affects the reaction [the compound results in increased protein lipidation], in Oocytes (PMID 37277016)
- the compound results in increased protein lipidation, in Oocytes (PMID 37277016)
- Melatonin inhibits the reaction [the compound results in increased protein lipidation], in Oocytes (PMID 37277016)
- [the compound co-treated with Nanotubes, Carbon] results in decreased pyruvate biosynthetic process, in Blood, Liver (PMID 38285958)
- [alpha-Tocopherol co-treated with Nimodipine] inhibits the reaction [the compound results in increased reactive oxygen species biosynthetic process], in Hippocampus, Intracellular Space (PMID 30776390)
- alpha-Tocopherol inhibits the reaction [the compound results in increased reactive oxygen species biosynthetic process], in Hippocampus, Intracellular Space (PMID 30776390)
- the compound results in increased reactive oxygen species biosynthetic process, in Testis (PMID 28295950)
- the compound results in increased reactive oxygen species biosynthetic process, in Spermatocytes, Cell Line, Transformed, Intracellular Space (PMID 30910607)
- the compound results in increased reactive oxygen species biosynthetic process, in Hippocampus, Intracellular Space (PMID 30776390)
- NFE2L2 protein affects the reaction [the compound results in increased reactive oxygen species biosynthetic process], in Spermatocytes, Cell Line, Transformed, Intracellular Space (PMID 30910607)
- Nimodipine inhibits the reaction [the compound results in increased reactive oxygen species biosynthetic process], in Hippocampus, Intracellular Space (PMID 30776390)
- sulforaphane inhibits the reaction [the compound results in increased reactive oxygen species biosynthetic process], in Testis (PMID 28295950)
- alpha-Tocopherol inhibits the reaction [[the compound affects reactive oxygen species metabolic process] which results in increased abundance of Reactive Oxygen Species], in Spleen (PMID 31712109)
- Curcumin inhibits the reaction [[the compound affects reactive oxygen species metabolic process] which results in increased abundance of Reactive Oxygen Species], in Spleen (PMID 31712109)
- the compound affects reactive oxygen species metabolic process, in Spleen (PMID 31712109)
- [the compound affects reactive oxygen species metabolic process] which results in increased abundance of Reactive Oxygen Species, in Spleen (PMID 31712109)
- the compound results in increased reactive oxygen species metabolic process, in Neocortex, Neurons, Cells, Cultured (PMID 27581038)
- [the compound results in increased reactive oxygen species metabolic process] which results in increased abundance of Reactive Oxygen Species, in Neocortex, Neurons, Cells, Cultured (PMID 27581038)
- [diethyl phthalate co-treated with the compound co-treated with diisobutyl phthalate co-treated with Diethylhexyl Phthalate co-treated with butylbenzyl phthalate co-treated with diisononyl phthalate] affects regulation of adipose tissue development, in Adipose Tissue, White (PMID 37021957)
- [diethyl phthalate co-treated with the compound co-treated with diisobutyl phthalate co-treated with Diethylhexyl Phthalate co-treated with butylbenzyl phthalate co-treated with diisononyl phthalate] affects regulation of adipose tissue development, in Adipose Tissue, Brown (PMID 37021957)
- [diethyl phthalate co-treated with the compound co-treated with diisobutyl phthalate co-treated with Diethylhexyl Phthalate co-treated with butylbenzyl phthalate co-treated with diisononyl phthalate] affects regulation of cell diameter, in Adipose Tissue, Brown, Adipocytes (PMID 37021957)
- [diethyl phthalate co-treated with Diethylhexyl Phthalate co-treated with the compound co-treated with diisobutyl phthalate co-treated with diisononyl phthalate co-treated with butylbenzyl phthalate] affects regulation of cytokine production involved in inflammatory response, in Ovary, Serum (PMID 38954831)
- [the compound co-treated with Diethylhexyl Phthalate co-treated with butylbenzyl phthalate] affects regulation of gene expression, in Ovarian Follicle (PMID 38995844)
- [bisphenol A co-treated with Diethylhexyl Phthalate co-treated with the compound co-treated with butylbenzyl phthalate co-treated with diethyl phthalate co-treated with di-n-octyl phthalate co-treated with diisodecyl phthalate co-treated with diisononyl phthalate] affects regulation of glucose metabolic process, in Blood, Serum (PMID 35739755)
- [bisphenol A co-treated with Diethylhexyl Phthalate co-treated with diethyl phthalate co-treated with diisononyl phthalate co-treated with di-n-octyl phthalate co-treated with the compound co-treated with butylbenzyl phthalate co-treated with diisodecyl phthalate] affects regulation of glucose metabolic process, in Blood, Serum (PMID 37364641)
- the compound results in decreased regulation of lipid localization, in Chorionic Villi (PMID 40221850)
- the compound results in decreased regulation of neuronal synaptic plasticity, in Brain (PMID 31841868)
- the compound affects regulation of ovarian follicle development, in Ovarian Follicle (PMID 31318015)
- the compound results in increased release of cytochrome c from mitochondria, in Spermatocytes, Cell Line, Transformed (PMID 30910607)
- Melatonin inhibits the reaction [the compound results in increased release of cytochrome c from mitochondria], in Spermatocytes, Cell Line, Transformed (PMID 30910607)
- NFE2L2 protein affects the reaction [the compound results in increased release of cytochrome c from mitochondria], in Spermatocytes, Cell Line, Transformed (PMID 30910607)
- 4-phenylbutyric acid inhibits the reaction [the compound results in increased response to endoplasmic reticulum stress], in Spermatocytes, Cell Line (PMID 26804720)
- the compound results in increased response to endoplasmic reticulum stress, in Spermatocytes, Cell Line (PMID 26804720)
- the compound results in increased response to xenobiotic stimulus, in Skin, Dendritic Cells (PMID 30503584)
- [the compound results in increased response to xenobiotic stimulus] which results in increased susceptibility to Fluorescein-5-isothiocyanate, in Skin, Dendritic Cells (PMID 30503584)
- [Diethylhexyl Phthalate co-treated with the compound co-treated with diethyl phthalate co-treated with diisobutyl phthalate co-treated with butylbenzyl phthalate co-treated with diisononyl phthalate] results in decreased seminal vesicle development, in Seminal Vesicles (PMID 30802670)
- [bisphenol A co-treated with Diethylhexyl Phthalate co-treated with diethyl phthalate co-treated with diisononyl phthalate co-treated with di-n-octyl phthalate co-treated with the compound co-treated with butylbenzyl phthalate co-treated with diisodecyl phthalate] affects seminiferous tubule development, in Testis, Seminiferous Tubules (PMID 37364641)
- the compound results in decreased seminiferous tubule development, in Seminiferous Tubules (PMID 29029336)
- [Diethylhexyl Phthalate co-treated with the compound co-treated with butylbenzyl phthalate co-treated with 4-nonylphenol co-treated with 4-tert-octylphenol] results in decreased seminiferous tubule development, in Seminiferous Tubules (PMID 29029336)
- [Diethylhexyl Phthalate co-treated with the compound co-treated with diethyl phthalate co-treated with diisobutyl phthalate co-treated with butylbenzyl phthalate co-treated with diisononyl phthalate] results in decreased seminiferous tubule development, in Seminiferous Tubules (PMID 30802670)
- the compound results in increased Sertoli cell proliferation, in Sertoli Cells (PMID 32738922)
- [diethyl phthalate co-treated with the compound co-treated with butylbenzyl phthalate co-treated with diisodecyl phthalate co-treated with bis(2-propylheptyl)phthalate co-treated with bisphenol A co-treated with 3,5,6-trichloro-2-pyridinol co-treated with 3-phenoxybenzoic acid co-treated with Dichlorodiphenyl Dichloroethylene] results in decreased social behavior (PMID 32518293)
- the compound affects spermatid development, in Epididymis, Spermatozoa (PMID 34280466)
- [Diethylhexyl Phthalate co-treated with the compound co-treated with diethyl phthalate co-treated with diisobutyl phthalate co-treated with butylbenzyl phthalate co-treated with diisononyl phthalate] results in decreased spermatid development, in Spermatids (PMID 30802670)
- AKT activator SC79 inhibits the reaction [[the compound affects spermatogenesis] which results in decreased sperm motility], in Testis (PMID 30952838)
- [bisphenol A co-treated with Diethylhexyl Phthalate co-treated with diethyl phthalate co-treated with diisononyl phthalate co-treated with di-n-octyl phthalate co-treated with the compound co-treated with butylbenzyl phthalate co-treated with diisodecyl phthalate] results in decreased spermatogenesis, in Testis, Spermatozoa (PMID 37364641)
- the compound affects spermatogenesis, in Epididymis (PMID 36215882)
- the compound affects spermatogenesis, in Testis (PMID 30952838)
- [the compound affects spermatogenesis] which affects sperm flagellum, in Epididymis, Sperm Tail (PMID 36215882)
- [the compound affects spermatogenesis] which affects sperm head, in Epididymis, Sperm Head (PMID 36215882)
- [the compound affects spermatogenesis] which results in decreased sperm motility, in Testis (PMID 30952838)
- the compound results in decreased spermatogenesis, in Testis (PMID 29029336)
- the compound results in decreased spermatogenesis, in Epididymis, Spermatozoa (PMID 33331133)
- the compound results in decreased spermatogenesis, in Testis, Spermatozoa (PMID 36602389)
- [Diethylhexyl Phthalate co-treated with the compound co-treated with butylbenzyl phthalate co-treated with 4-nonylphenol co-treated with 4-tert-octylphenol] results in decreased spermatogenesis, in Testis (PMID 29029336)
- [Diethylhexyl Phthalate co-treated with the compound co-treated with diethyl phthalate co-treated with diisobutyl phthalate co-treated with butylbenzyl phthalate co-treated with diisononyl phthalate] results in decreased spermatogenesis, in Testis (PMID 30802670)
- ginsenoside Rg1 inhibits the reaction [the compound results in decreased spermatogenesis], in Epididymis, Spermatozoa (PMID 33331133)
- MK 2206 inhibits the reaction [AKT activator SC79 inhibits the reaction [[the compound affects spermatogenesis] which results in decreased sperm motility]], in Testis (PMID 30952838)
- [Nanotubes, Carbon co-treated with the compound] affects spermatogenesis, in Testis, Spermatozoa (PMID 37505531)
- [Diethylhexyl Phthalate co-treated with diisononyl phthalate co-treated with diisobutyl phthalate co-treated with the compound co-treated with diethyl phthalate co-treated with butylbenzyl phthalate] results in increased sperm capacitation, in Epididymis, Spermatozoa (PMID 33711355)
- AKT activator SC79 inhibits the reaction [the compound results in decreased sperm motility], in Testis (PMID 30952838)
- the compound results in decreased sperm motility, in Testis (PMID 28295950, 30952838)
- the compound results in decreased sperm motility, in Epididymis, Spermatozoa (PMID 33331133, 34280466)
- the compound results in decreased sperm motility, in Spermatozoa (PMID 36602389)
- the compound results in decreased sperm motility, in Epididymis (PMID 36215882)
- [Diethylhexyl Phthalate co-treated with the compound co-treated with diethyl phthalate co-treated with diisobutyl phthalate co-treated with butylbenzyl phthalate co-treated with diisononyl phthalate] results in decreased sperm motility, in Epididymis (PMID 30802670)
- [Diethylhexyl Phthalate co-treated with diisononyl phthalate co-treated with diisobutyl phthalate co-treated with the compound co-treated with diethyl phthalate co-treated with butylbenzyl phthalate] results in decreased sperm motility, in Epididymis, Spermatozoa (PMID 33711355)
- ginsenoside Rg1 inhibits the reaction [the compound results in decreased sperm motility], in Epididymis, Spermatozoa (PMID 33331133)
- MK 2206 inhibits the reaction [AKT activator SC79 inhibits the reaction [the compound results in decreased sperm motility]], in Testis (PMID 30952838)
- sulforaphane inhibits the reaction [the compound results in decreased sperm motility], in Testis (PMID 28295950)
- the compound promotes the reaction [Nanotubes, Carbon results in decreased superoxide dismutase activity], in Spleen (PMID 34864091)
- the compound results in decreased superoxide dismutase activity, in Testis (PMID 28295950)
- the compound results in decreased superoxide dismutase activity, in Spleen (PMID 34864091)
- the compound results in increased superoxide dismutase activity, in Ovary (PMID 37277016)
- Melatonin inhibits the reaction [the compound results in increased superoxide dismutase activity], in Ovary (PMID 37277016)
- Nanotubes, Carbon promotes the reaction [the compound results in decreased superoxide dismutase activity], in Spleen (PMID 34864091)
- sulforaphane inhibits the reaction [the compound results in decreased superoxide dismutase activity], in Testis (PMID 28295950)
- the compound results in decreased swimming behavior, in Brain (PMID 33336902)
- [diethyl phthalate co-treated with the compound co-treated with butylbenzyl phthalate co-treated with diisodecyl phthalate co-treated with bis(2-propylheptyl)phthalate co-treated with bisphenol A co-treated with 3,5,6-trichloro-2-pyridinol co-treated with 3-phenoxybenzoic acid co-treated with Dichlorodiphenyl Dichloroethylene] affects swimming behavior (PMID 32518293)
- Nimodipine inhibits the reaction [the compound results in decreased swimming behavior], in Brain (PMID 33336902)
- the compound affects testosterone biosynthetic process, in Serum (PMID 33331133, 34280466, 36602389)
- [the compound affects testosterone biosynthetic process] which affects the abundance of Testosterone, in Serum (PMID 34280466)
- [the compound affects testosterone biosynthetic process] which results in decreased abundance of Testosterone, in Serum (PMID 33331133, 36602389)
- the compound results in decreased testosterone biosynthetic process, in Testis (PMID 28295950)
- the compound results in decreased testosterone biosynthetic process, in Plasma (PMID 28295950)
- [Diethylhexyl Phthalate co-treated with diethyl phthalate co-treated with the compound co-treated with butylbenzyl phthalate co-treated with diisononyl phthalate co-treated with diisobutyl phthalate] affects testosterone biosynthetic process, in Serum (PMID 34597818)
- [[Diethylhexyl Phthalate co-treated with diethyl phthalate co-treated with the compound co-treated with butylbenzyl phthalate co-treated with diisononyl phthalate co-treated with diisobutyl phthalate] affects testosterone biosynthetic process] which results in decreased abundance of Testosterone, in Serum (PMID 34597818)
- ginsenoside Rg1 inhibits the reaction [[the compound affects testosterone biosynthetic process] which results in decreased abundance of Testosterone], in Serum (PMID 33331133)
- sulforaphane inhibits the reaction [the compound results in decreased testosterone biosynthetic process], in Testis (PMID 28295950)
- sulforaphane inhibits the reaction [the compound results in decreased testosterone biosynthetic process], in Plasma (PMID 28295950)
- the compound results in decreased testosterone secretion, in Testis, Cells, Cultured (PMID 38769170)
- [the compound results in decreased testosterone secretion] which results in decreased secretion of Testosterone, in Testis, Cells, Cultured, Extracellular Fluid (PMID 38769170)
- [Diethylhexyl Phthalate co-treated with the compound co-treated with diethyl phthalate co-treated with diisobutyl phthalate co-treated with butylbenzyl phthalate co-treated with diisononyl phthalate] results in decreased testosterone secretion, in Serum (PMID 30802670)
- [diethyl phthalate co-treated with Diethylhexyl Phthalate co-treated with the compound co-treated with diisononyl phthalate co-treated with diisobutyl phthalate co-treated with butylbenzyl phthalate] results in decreased testosterone secretion, in Ovarian Follicle (PMID 28013214)
- [bisphenol A co-treated with Diethylhexyl Phthalate co-treated with the compound co-treated with butylbenzyl phthalate co-treated with diethyl phthalate co-treated with di-n-octyl phthalate co-treated with diisodecyl phthalate co-treated with diisononyl phthalate] results in decreased triglyceride homeostasis, in Liver (PMID 35739755)
- [the compound co-treated with Nanotubes, Carbon] results in decreased triglyceride homeostasis, in Blood, Liver (PMID 38285958)
- Curcumin inhibits the reaction [[the compound affects urea metabolic process] which results in increased abundance of Urea], in Serum (PMID 33729022)
- the compound affects urea metabolic process, in Serum (PMID 33729022)
- [the compound affects urea metabolic process] which results in increased abundance of Urea, in Serum (PMID 33729022)

Compound: Dibutyl Phthalate (MeSH D003993)
